MNXR115521: renin

Reaction: angiotensin I (MNXM10710) + a cleaved angiotensinogen (MNXM16740) = Angiotensinogen (MNXM16082) + H2O (WATER)
Not balanced or not checked.
Compounds:
- angiotensin I (MNXM10710; chebi:147350), C62H89N17O14, charge 0, SMILES CC[C@H](C)[C@H](NC(=O)[C@H](CC1=CC=C(O)C=C1)NC(=O)[C@@H](NC(=O)[C@H](CCCNC(N)=[NH2+])NC(=O)[C@@H]([NH3+])CC(=O)[O-])C(C)C)C(=O)N[C@@H](CC1=CN=CN1)C(=O)N1CCC[C@H]1C(=O)N[C@@H](CC1=CC=CC=C1)C(=O)N[C@@H](CC1=CNC=N1)C(=O)N[C@@H](CC(C)C)C(=O)[O-]
- a cleaved angiotensinogen (MNXM16740; metacycM:Cleaved-Angiotensinogen)
- Angiotensinogen (MNXM16082; chebi:2720)
- H2O (WATER; mnx:WATER), H2O, charge 0, SMILES [H]O[H]
EC numbers: 3.4.23.15 (renin)

The same reaction in each source database:
- MetaCyc 3.4.23.15-RXN: H2O + an angiotensinogen => angiotensin-1 + a cleaved angiotensinogen
- ModelSEED rxn43177: H2O + Angiotensinogens = Angiotensin I + Cleaved-Angiotensinogen
